Putative nucleoside diphosphate kinase (gene NME2P1, UniProt O60361, HMDBP08766, locus 12q24.31); also called NDK, NDP kinase

Organism: Homo sapiens
General function: Involved in nucleoside diphosphate kinase activity
Specific function: Major role in the synthesis of nucleoside triphosphates other than ATP. The ATP gamma phosphate is transferred to the NDP beta phosphate via a ping-pong mechanism, using a phosphorylated active-site intermediate
Domains: NDK (PF00334)

Associated metabolites:
Magnesium; Adenosine triphosphate; Guanosine triphosphate; Thymidine 5'-triphosphate; Cytidine triphosphate; ADP; Guanosine diphosphate; CDP; dTDP

Gene Ontology:
Function: catalytic activity; nucleoside diphosphate kinase activity; atp binding; adenyl ribonucleotide binding; adenyl nucleotide binding; purine nucleoside binding; nucleoside binding; transferase activity; binding; transferase activity, transferring phosphorus-containing groups; phosphotransferase activity, phosphate group as acceptor
Process: pyrimidine nucleoside triphosphate biosynthetic process; metabolic process; nitrogen compound metabolic process; gtp biosynthetic process; purine ribonucleoside triphosphate biosynthetic process; purine nucleoside triphosphate biosynthetic process; purine nucleotide biosynthetic process; purine nucleotide metabolic process; utp biosynthetic process; pyrimidine ribonucleoside triphosphate biosynthetic process; ctp biosynthetic process; cellular nitrogen compound metabolic process; pyrimidine nucleotide biosynthetic process; pyrimidine nucleotide metabolic process; nucleobase, nucleoside, nucleotide and nucleic acid metabolic process; nucleobase, nucleoside and nucleotide metabolic process; nucleoside phosphate metabolic process; nucleotide metabolic process

References:
PMID 17924679, PMID 16541075